Organism: Bacillus cereus (strain Q1)

Sub-pathway: isopentenyl diphosphate from 1-deoxy-D-xylulose 5-phosphate
Step 1 of 6: 1-deoxy-D-xylulose 5-phosphate reductoisomerase, gene dxr (BCQ_3606), UniProt B9IVB0, EC 1.1.1.267
  1-deoxy-D-xylulose 5-phosphate + NADPH + H(+) => 2-C-methyl-D-erythritol 4-phosphate + NADP(+) [RHEA:13717]
  Cofactors: Mg(2+), Mn(2+)
  Function: Catalyzes the NADPH-dependent rearrangement and reduction of 1-deoxy-D-xylulose-5-phosphate (DXP) to 2-C-methyl-D-erythritol 4-phosphate (MEP).
  Evidence for the pathway: by sequence model
Step 3 of 6: 4-diphosphocytidyl-2-C-methyl-D-erythritol kinase, gene ispE (BCQ_0052), UniProt B9IZC8, EC 2.7.1.148
  4-CDP-2-C-methyl-D-erythritol + ATP = 4-CDP-2-C-methyl-D-erythritol 2-phosphate + ADP + H(+) [RHEA:18437]
  Evidence for the pathway: by sequence model
Step 4 of 6: 2-C-methyl-D-erythritol 2,4-cyclodiphosphate synthase, gene ispF (BCQ_0100), UniProt B9IZH1, EC 4.6.1.12
  4-CDP-2-C-methyl-D-erythritol 2-phosphate = 2-C-methyl-D-erythritol 2,4-cyclic diphosphate + CMP [RHEA:23864]
  Cofactors: a divalent metal cation
  Evidence for the pathway: by sequence model
Step 5 of 6: 4-hydroxy-3-methylbut-2-en-1-yl diphosphate synthase (flavodoxin), gene ispG (BCQ_4064), UniProt B9IY45, EC 1.17.7.3
  (2E)-4-hydroxy-3-methylbut-2-enyl diphosphate + oxidized [flavodoxin] + H2O + 2 H(+) = 2-C-methyl-D-erythritol 2,4-cyclic diphosphate + reduced [flavodoxin] [RHEA:43604]
  Cofactors: [4Fe-4S] cluster
  Function: Converts 2C-methyl-D-erythritol 2,4-cyclodiphosphate (ME-2,4cPP) into 1-hydroxy-2-methyl-2-(E)-butenyl 4-diphosphate.
  Evidence for the pathway: by sequence model
Step 6 of 6: 4-hydroxy-3-methylbut-2-enyl diphosphate reductase, gene ispH (BCQ_4075), UniProt B9IY56, EC 1.17.7.4
  isopentenyl diphosphate + 2 oxidized [2Fe-2S]-[ferredoxin] + H2O = (2E)-4-hydroxy-3-methylbut-2-enyl diphosphate + 2 reduced [2Fe-2S]-[ferredoxin] + 2 H(+) [RHEA:24488]
  dimethylallyl diphosphate + 2 oxidized [2Fe-2S]-[ferredoxin] + H2O = (2E)-4-hydroxy-3-methylbut-2-enyl diphosphate + 2 reduced [2Fe-2S]-[ferredoxin] + 2 H(+) [RHEA:24825]
  Cofactors: [4Fe-4S] cluster
  Evidence for the pathway: by sequence model

Pathway: isopentenyl diphosphate biosynthesis via DXP pathway (isoprenoid biosynthesis) in Bacillus cereus (strain Q1).
